MNXR110728: 1,2-dihydronaphthalene-1,2-diol,NADPH:oxygen oxidoreductase (RH-hydroxylating or -epoxidizing)

Reaction: 1,2-dihydronaphthalene-1,2-diol + H(+) + O2 + NADPH = NADP(+) + 1,2-dihydroxy-3,4-epoxy-1,2,3,4-tetrahydronaphthalene + H2O
Mass and charge balanced.
Compounds:
- 1,2-dihydronaphthalene-1,2-diol (MNXM114239; chebi:28516), C10H10O2, charge 0, SMILES OC1C=CC2=CC=CC=C2C1O
- H(+) (MNXM1; mnx:PROTON), H, charge 1, SMILES [H+]
- O2 (MNXM735438; chebi:15379), O2, charge 0, SMILES O=O
- NADPH (MNXM738702; chebi:57783), C21H26N7O17P3, charge -4, SMILES NC(=O)C1=CN([C@@H]2O[C@H](COP(=O)([O-])OP(=O)([O-])OC[C@H]3O[C@@H](N4C=NC5=C4N=CN=C5N)[C@H](OP(=O)([O-])[O-])[C@@H]3O)[C@@H](O)[C@H]2O)C=CC1
- NADP(+) (MNXM5; chebi:58349), C21H25N7O17P3, charge -3, SMILES NC(=O)C1=CC=C[N+]([C@@H]2O[C@H](COP(=O)([O-])OP(=O)([O-])OC[C@H]3O[C@@H](N4C=NC5=C4N=CN=C5N)[C@H](OP(=O)([O-])[O-])[C@@H]3O)[C@@H](O)[C@H]2O)=C1
- 1,2-dihydroxy-3,4-epoxy-1,2,3,4-tetrahydronaphthalene (MNXM9529; chebi:34048), C10H10O3, charge 0, SMILES OC1C2=CC=CC=C2C2OC2C1O
- H2O (WATER; mnx:WATER), H2O, charge 0, SMILES [H]O[H]

The same reaction in each source database:
- KEGG R07016 (1,2-dihydronaphthalene-1,2-diol,NADPH:oxygen oxidoreductase (RH-hydroxylating or -epoxidizing)): 1,2-Dihydronaphthalene-1,2-diol + NADPH + Oxygen + H+ <=> 1,2-Dihydroxy-3,4-epoxy-1,2,3,4-tetrahydronaphthalene + NADP+ + H2O
- ModelSEED rxn04823 (1,2-Dihydronaphthalene-1,2-diol, NADPH:oxygen oxidoreductase (RH-hydroxylating or -epoxidizing); (RH-hydroxylating or -epoxidizing); 1,2-Dihydronaphthalene-1,2-diol, NADPH:oxygen oxidoreductase; R07016): NADPH + O2 + H+ + 1,2-Dihydronaphthalene-1,2-diol = H2O + NADP + 1,2-Dihydroxy-3,4-epoxy-1,2,3,4-tetrahydronaphthalene
- VMH HMR_7007: O2 + h + Nicotinamide adenine dinucleotide phosphate - reduced + 1,2-Dihydronaphthalene-1,2-Diol => Water + Nicotinamide adenine dinucleotide phosphate + 1,2-Dihydroxy-3,4-Epoxy-1,2,3,4-Tetrahydronaphthalene
